Regulator: RXRA (retinoid X receptor alpha) (part 2 of 2)
Species: Homo sapiens
Database: CollecTRI2
Regulator class: DNA-binding transcription factor
Content: signed links from curated resources and from text mining of abstracts (ExTRI2); counts in brackets are statements of an increase or a decrease

Repressed targets, continued:
- ADH1A (alcohol dehydrogenase 1A (class I), alpha polypeptide): ExTRI2; PMID 16829625
- ADIPOQ (adiponectin, C1Q and collagen domain containing): ExTRI2 (0 up, 3 down); PMID 20651470, 19324019, 29860300, 21284483, 22475777
- AGT (angiotensinogen): ExTRI2; PMID 20945395
- AGTR1 (angiotensin II receptor type 1): ExTRI2; PMID 20945395
- AKR1A1 (aldo-keto reductase family 1 member A1): ExTRI2; PMID 16829625
- APOA5 (apolipoprotein A5): ExTRI2; PMID 15317819
- APOB (apolipoprotein B): ExTRI2 (0 up, 3 down); PMID 22896670
- APP (amyloid beta precursor protein): ExTRI2, GEREDB (0 up, 2 down); PMID 19659691, 23530929
- AR (androgen receptor): ExTRI2 (1 up, 1 down); PMID 15650026
- BAAT (bile acid-CoA:amino acid N-acyltransferase): ExTRI2 (1 up, 1 down); PMID 19008781, 17483744
- BCL2 (BCL2 apoptosis regulator): ExTRI2 (1 up, 2 down); PMID 9016759, 9345016, 14592536, 23605322
- BSG (basigin (Ok blood group)): ExTRI2; PMID 21327328
- CCL2 (C-C motif chemokine ligand 2): ExTRI2; PMID 34239022
- CCND1 (cyclin D1): ExTRI2 (1 up, 5 down); PMID 26310932, 22508966, 11895107, 19074853, 20035057, 29121869, 10050872
- CDK4 (cyclin dependent kinase 4): ExTRI2; PMID 20035057, 22508966
- CDK6 (cyclin dependent kinase 6): ExTRI2 (1 up, 1 down); PMID 25087568, 22508966, 14976133
- COL1A2 (collagen type I alpha 2 chain): ExTRI2 (0 up, 3 down); PMID 15234273, 29416678
- COLQ (collagen like tail subunit of asymmetric acetylcholinesterase): ExTRI2; PMID 8387200
- CRABP1 (cellular retinoic acid binding protein 1): ExTRI2 (1 up, 1 down); PMID 15130509, 9390004
- CRBN (cereblon): ExTRI2 (1 up, 1 down); PMID 37566072
- CTNNB1 (catenin beta 1): ExTRI2, GEREDB (0 up, 11 down); PMID 18196974, 31376651, 21561764, 12771132, 17219422, 18444141, 16352713
- CXCL1 (C-X-C motif chemokine ligand 1): ExTRI2 (0 up, 2 down); PMID 33749892
- CXCL2 (C-X-C motif chemokine ligand 2): ExTRI2 (0 up, 2 down); PMID 33749892
- CYBA (cytochrome b-245 alpha chain): ExTRI2; PMID 18206668
- CYBB (cytochrome b-245 beta chain): ExTRI2; PMID 18206668
- CYP11B2 (cytochrome P450 family 11 subfamily B member 2): ExTRI2 (0 up, 2 down); PMID 28800627
- CYP19A1 (cytochrome P450 family 19 subfamily A member 1): ExTRI2, NTNU Curated (5 up, 9 down); PMID 11476957, 12130549, 15459115, 31265900, 16357189, 11850224, 15941851, 10996432 and 3 more
- CYP1A1 (cytochrome P450 family 1 subfamily A member 1): ExTRI2, HTRI; PMID 15521013, 36145217, 19682433
- CYP27B1 (cytochrome P450 family 27 subfamily B member 1): ExTRI2, GOA, NTNU Curated (0 up, 5 down); PMID 23307792, 21932165, 29996894
- CYP4F12 (cytochrome P450 family 4 subfamily F member 12): GEREDB; PMID 18262487
- CYP4F2 (cytochrome P450 family 4 subfamily F member 2): ExTRI2 (3 up, 3 down); PMID 18262487, 10860554, 11162441
- CYP7A1 (cytochrome P450 family 7 subfamily A member 1): ExTRI2, HTRI, TRRUST, GEREDB, NTNU Curated, DoRothEA_A (7 up, 8 down); PMID 19106115, 20338915, 16049268, 10890879, 11967256, 20371703, 10777541, 11179691 and 5 more
- DIO2 (iodothyronine deiodinase 2): ExTRI2; PMID 20176747
- DUOX2 (dual oxidase 2): ExTRI2; PMID 24391011
- ERBB2 (erb-b2 receptor tyrosine kinase 2): ExTRI2; PMID 18528430
- F3 (coagulation factor III, tissue factor): ExTRI2; PMID 10865976
- FGF21 (fibroblast growth factor 21): ExTRI2, NTNU Curated (0 up, 2 down); PMID 20236931, 36282921
- FOS (Fos proto-oncogene, AP-1 transcription factor subunit): ExTRI2 (1 up, 2 down); PMID 9507016, 8264664, 8552086, 22108803, 11278809
- FOXM1 (forkhead box M1): ExTRI2; PMID 20372080
- GATA2 (GATA binding protein 2): ExTRI2; PMID 15254248
- GATA4 (GATA binding protein 4): ExTRI2 (1 up, 1 down); PMID 12480945, 14648846
- GCG (glucagon): ExTRI2 (0 up, 3 down); PMID 17962386
- GGH (gamma-glutamyl hydrolase): ExTRI2 (0 up, 2 down); PMID 15191358, 11564716
- GJA1 (gap junction protein alpha 1): ExTRI2; PMID 26991262
- GNRH2 (gonadotropin releasing hormone 2): ExTRI2, TRRUST; PMID 17451432
- GPR15 (G protein-coupled receptor 15): ExTRI2 (0 up, 2 down); PMID 23430259, 21189250
- GPT (glutamic--pyruvic transaminase): ExTRI2 (0 up, 2 down); PMID 17975011, 18952117
- HDAC9 (histone deacetylase 9): ExTRI2; PMID 29734115
- HDGF (heparin binding growth factor): ExTRI2; PMID 34376200
- HES1 (hes family bHLH transcription factor 1): ExTRI2; PMID 33585489
- HNF4A (hepatocyte nuclear factor 4 alpha): ExTRI2, TRRUST, GEREDB, NTNU Curated (1 up, 3 down); PMID 11027556, 10744771, 33422545, 17927870
- HOXD12 (homeobox D12): ExTRI2; PMID 8575300
- HSD11B1 (hydroxysteroid 11-beta dehydrogenase 1): ExTRI2, GEREDB (0 up, 2 down); PMID 18778688
- HSP90AB1 (heat shock protein 90 alpha family class B member 1): ExTRI2, GEREDB (0 up, 2 down); PMID 12903442
- HTRA1 (HtrA serine peptidase 1): ExTRI2 (0 up, 2 down); PMID 32878625
- ICAM1 (intercellular adhesion molecule 1): ExTRI2, NTNU Curated (1 up, 1 down); PMID 7647034, 24391011, 18528430, 15817812
- IER3 (immediate early response 3): ExTRI2, GEREDB; PMID 12032839
- IFNA1 (interferon alpha 1): ExTRI2; PMID 25417649
- IFNG (interferon gamma): ExTRI2 (1 up, 2 down); PMID 9808170, 31953222, 24371580, 19307772
- IGFBP3 (insulin like growth factor binding protein 3): ExTRI2 (2 up, 1 down); PMID 14963110, 8620495
- IL12B (interleukin 12B): ExTRI2, CytReg (1 up, 1 down); PMID 21310195
- IL6 (interleukin 6): ExTRI2 (0 up, 2 down); PMID 24051096, 30132266
- ITPR2 (inositol 1,4,5-trisphosphate receptor type 2): ExTRI2 (0 up, 2 down); PMID 30216632, 37698375
- KIF4A (kinesin family member 4A): ExTRI2; PMID 35312737
- KLK3 (kallikrein related peptidase 3): ExTRI2; PMID 19279229
- KRAS (KRas proto-oncogene, GTPase): ExTRI2 (1 up, 1 down); PMID 21670079
- KRT10 (keratin 10): ExTRI2; PMID 10805076
- KRT14 (keratin 14): ExTRI2; PMID 10805076
- KRT5 (keratin 5): ExTRI2; PMID 10805076
- LEP (leptin): ExTRI2 (0 up, 3 down); PMID 12538623, 22573555, 10902807, 29891714, 26071405, 21598253, 11564716, 9492033 and 1 more
- MAPK8 (mitogen-activated protein kinase 8): ExTRI2; PMID 11278809
- MGP (matrix Gla protein): ExTRI2 (0 up, 2 down); PMID 9122176
- MIR193A (microRNA 193a): ExTRI2 (1 up, 3 down); PMID 24963038, 21670079, 29521232, 32316697
- MMP1 (matrix metallopeptidase 1): ExTRI2 (0 up, 3 down); PMID 19046432, 9111003, 17328062
- MMP13 (matrix metallopeptidase 13): ExTRI2 (1 up, 3 down); PMID 19046432, 17328062
- MMP9 (matrix metallopeptidase 9): ExTRI2 (0 up, 2 down); PMID 21327328, 10936484
- MYB (MYB proto-oncogene, transcription factor): ExTRI2; PMID 9576918
- MYL7 (myosin light chain 7): ExTRI2; PMID 9778502
- NFE2L2 (NFE2 like bZIP transcription factor 2): ExTRI2 (0 up, 2 down); PMID 23612120, 29078168
- NOS2 (nitric oxide synthase 2): ExTRI2 (1 up, 1 down); PMID 11891851, 25476832, 15579281
- NOX4 (NADPH oxidase 4): ExTRI2; PMID 18206668
- NOX5 (NADPH oxidase 5): ExTRI2; PMID 25602514
- NPC1L1 (NPC1 like intracellular cholesterol transporter 1): ExTRI2, NTNU Curated (2 up, 1 down); PMID 20953676, 19443194
- NPPA (natriuretic peptide A): ExTRI2 (0 up, 3 down); PMID 15837528, 12480945
- NR4A1 (nuclear receptor subfamily 4 group A member 1): ExTRI2 (1 up, 1 down); PMID 16288995, 23700234, 17150035, 10772826
- NR4A2 (nuclear receptor subfamily 4 group A member 2): ExTRI2 (3 up, 2 down); PMID 37102494, 22066143, 26820900, 12130634
- NR5A2 (nuclear receptor subfamily 5 group A member 2): ExTRI2; PMID 16357189
- OTOF (otoferlin): ExTRI2; PMID 27729456
- OTX2 (orthodenticle homeobox 2): ExTRI2; PMID 9006080
- PDZK1 (PDZ domain containing 1): ExTRI2 (1 up, 2 down); PMID 28223944
- POMC (proopiomelanocortin): ExTRI2 (1 up, 2 down); PMID 26714014, 19036902, 31394504
- PRL (prolactin): ExTRI2 (0 up, 5 down); PMID 29885283, 19176532, 18952117
- PRRT2 (proline rich transmembrane protein 2): ExTRI2 (0 up, 2 down); PMID 18206668
- PTGES (prostaglandin E synthase): ExTRI2 (2 up, 1 down); PMID 25736222
- PTGS2 (prostaglandin-endoperoxide synthase 2): ExTRI2 (3 up, 7 down); PMID 25736222, 15833882, 20944655, 11532858, 24051096
- PTHLH (parathyroid hormone like hormone): ExTRI2 (0 up, 2 down); PMID 16243370, 9518882
- RAC1 (Rac family small GTPase 1): ExTRI2 (0 up, 2 down); PMID 18206668
- RELB (RELB proto-oncogene, NF-kB subunit): ExTRI2; PMID 17367745
- RFX1 (regulatory factor X1): ExTRI2 (2 up, 1 down); PMID 37301270
- RUNX2 (RUNX family transcription factor 2): ExTRI2; PMID 21649908
- S1PR2 (sphingosine-1-phosphate receptor 2): ExTRI2; PMID 9521849
- SLC10A6 (solute carrier family 10 member 6): ExTRI2; PMID 26510996
- SLC22A1 (solute carrier family 22 member 1): ExTRI2 (1 up, 1 down); PMID 25039279, 23352986
- SLC22A2 (solute carrier family 22 member 2): ExTRI2 (0 up, 2 down); PMID 19819229, 28741179
- SLC22A5 (solute carrier family 22 member 5): ExTRI2 (0 up, 2 down); PMID 32579962, 27445823
- SLC22A7 (solute carrier family 22 member 7): ExTRI2; PMID 23352986
- SLC27A2 (solute carrier family 27 member 2): ExTRI2 (1 up, 1 down); PMID 15827101, 15670663
- SLCO1A2 (solute carrier organic anion transporter family member 1A2): ExTRI2 (0 up, 2 down); PMID 22474172, 18952117
- SLCO1B1 (solute carrier organic anion transporter family member 1B1): ExTRI2; PMID 23352986
- SLCO2B1 (solute carrier organic anion transporter family member 2B1): ExTRI2; PMID 23352986
- SMAD7 (SMAD family member 7): ExTRI2; PMID 25809484
- SNAI1 (snail family transcriptional repressor 1): ExTRI2; PMID 24146318, 25504116
- SNAI2 (snail family transcriptional repressor 2): ExTRI2; PMID 24146318
- TGFB1 (transforming growth factor beta 1): ExTRI2, CytReg, NTNU Curated (2 up, 7 down); PMID 18007025, 8264664, 16611854, 18615188, 35578250
- TGFB2 (transforming growth factor beta 2): ExTRI2, CytReg (0 up, 2 down); PMID 10052935, 11743608, 18773928
- THRSP (thyroid hormone responsive): ExTRI2; PMID 8663275
- TIMP1 (TIMP metallopeptidase inhibitor 1): ExTRI2; PMID 10936484
- TNF (tumor necrosis factor): ExTRI2 (1 up, 2 down); PMID 24051096, 11741944, 14741437
- TP53 (tumor protein p53): ExTRI2 (1 up, 1 down); PMID 29748541, 30216632
- TRH (thyrotropin releasing hormone): ExTRI2, TFactS (1 up, 3 down); PMID 7565802, 23896434
- TSLP (thymic stromal lymphopoietin): ExTRI2 (0 up, 5 down); PMID 18832669, 19109125, 28115699, 25544178
- UGDH (UDP-glucose 6-dehydrogenase): ExTRI2, NTNU Curated (0 up, 2 down); PMID 16292757
- UGT1A1 (UDP glucuronosyltransferase family 1 member A1): ExTRI2 (1 up, 1 down); PMID 22829544, 21733184
- UGT2B4 (UDP glucuronosyltransferase family 2 member B4): ExTRI2; PMID 12806625
- VCAM1 (vascular cell adhesion molecule 1): ExTRI2; PMID 24391011
- VEGFA (vascular endothelial growth factor A): ExTRI2 (1 up, 1 down); PMID 25030696, 14699103, 17027148, 22205725
- VIM (vimentin): ExTRI2 (0 up, 2 down); PMID 31634547
- VIPR1 (vasoactive intestinal peptide receptor 1): ExTRI2; PMID 16037943
- YWHAQ (tyrosine 3-monooxygenase/tryptophan 5-monooxygenase activation protein theta): ExTRI2; PMID 21189250

Targets with no sign in the literature, given a positive sign by the database's default rules (154):
- SCD: ExTRI2; PMID 11397803, 12482877, 34099540
- NFKB1: ExTRI2; PMID 30528300
- TRPV6: ExTRI2; PMID 16574738
- HGF: ExTRI2; PMID 20629968, 20035057
- GTF2B: ExTRI2; PMID 8579895
- S100G: ExTRI2; PMID 11743608
- HIC1: ExTRI2; PMID 28538185
- SEMA6B: ExTRI2, GEREDB; PMID 16525649
- MIRLET7A2: ExTRI2; PMID 21365266
- NADSYN1: ExTRI2; PMID 29996894
- MYOC: ExTRI2; PMID 28153738
- PDYN (prodynorphin): ExTRI2; PMID 25177835
- RXRA: HTRI; PMID 11036068
- SMAD2: ExTRI2; PMID 18773928
- SRC: ExTRI2; PMID 25328014
- EDDM3B: ExTRI2; PMID 11370670
- FGF23: ExTRI2; PMID 21932165
- GRIN1: ExTRI2; PMID 14529714, 11312291
- FASLG: ExTRI2; PMID 7565709
- FGFBP1: ExTRI2; PMID 11077050
- ALDH2: ExTRI2; PMID 10900149
- NTRK2: ExTRI2; PMID 9334253
- NCOA6: ExTRI2; PMID 18031289
- WEE1: ExTRI2; PMID 20035057
- CRY1: ExTRI2; PMID 20035057
- MPO: ExTRI2, NTNU Curated; PMID 16956579
- CYP2A13: ExTRI2; PMID 11803135
- ADIPOR2: ExTRI2; PMID 33581653
- CCNB1: ExTRI2; PMID 19176532, 20035057
- ADIPOR1: ExTRI2; PMID 16023994
- JUN (Jun proto-oncogene, AP-1 transcription factor subunit): ExTRI2; PMID 11278809
- CORO1A: ExTRI2; PMID 16040207, 18327422
- CSH2: ExTRI2; PMID 11564716
- CEBPE: TFactS; PMID 14576045
- BID: ExTRI2; PMID 21654191
- HLA-C: ExTRI2; PMID 8806651
- RAI1: ExTRI2; PMID 26743651
- FGF2: ExTRI2; PMID 20035057
- APOF (apolipoprotein F): ExTRI2; PMID 30132266
- AQP2: ExTRI2; PMID 28298358
- MMP7: ExTRI2; PMID 30967475
- KLK15 (kallikrein related peptidase 15): ExTRI2, NTNU Curated; PMID 8391237, 18797151
- GPAT3: ExTRI2; PMID 33029227
- ALDH1A3: ExTRI2; PMID 33472949
- AICDA: ExTRI2; PMID 8626539
- NPHS1: ExTRI2; PMID 16687628
- MEST: ExTRI2; PMID 21911359
- PCP2: TFactS
- SESN1: ExTRI2; PMID 22989484
- MITF: ExTRI2; PMID 27152946
- CRYAB: TFactS; PMID 9651402
- CDK1: ExTRI2; PMID 25087568, 19176532, 20035057
- MYCN: ExTRI2; PMID 9334253
- STRA6: ExTRI2; PMID 24284421
- PCK2: ExTRI2; PMID 7654186, 8626419
- ENHO: ExTRI2; PMID 27449397
- CSTA: ExTRI2; PMID 12682854
- OPTN (optineurin): ExTRI2; PMID 28993189
- EDN1: ExTRI2; PMID 20629968
- DHCR7: ExTRI2; PMID 29996894
- ADIG (adipogenin): ExTRI2; PMID 27766294
- SCD5: ExTRI2; PMID 12482877
- HBEGF: ExTRI2; PMID 20944655
- CHRNA4: ExTRI2; PMID 28583088
- APOC4: ExTRI2; PMID 18809223
- CYP3A5: ExTRI2; PMID 22994453
- RXRB: ExTRI2; PMID 15585599
- ADRB1: TFactS; PMID 9448745
- TNFRSF25: ExTRI2; PMID 9602865, 15225774
- NES: TFactS
- ERVW-1 (endogenous retrovirus group W member 1, envelope): ExTRI2; PMID 22573555
- PTEN: ExTRI2; PMID 22205725
- ITGB2: ExTRI2; PMID 12485937
- BCL2L1: ExTRI2; PMID 14592536
- TSHR: ExTRI2; PMID 12429043
- UGT1A6: ExTRI2; PMID 15316010
- PAX6: ExTRI2; PMID 17962386
- GPRC5A: ExTRI2, HTRI; PMID 19279407
- CSF2: ExTRI2; PMID 20944655
- IL17C (interleukin 17C): ExTRI2; PMID 23758996
- KMT5A: ExTRI2; PMID 19414603
- GDF15: ExTRI2; PMID 34846534
- TXNIP: NTNU Curated; PMID 18848838
- PKLR: ExTRI2; PMID 10787435
- GOT1: NTNU Curated; PMID 17545671
- UGT1A3: ExTRI2; PMID 15316010
- PLIN1: ExTRI2; PMID 21626400
- RETN: ExTRI2; PMID 22573555
- ME2: ExTRI2; PMID 26519880
- PTK2B: ExTRI2; PMID 29884764, 26668312
- APOD: ExTRI2; PMID 34046842
- TRAF1 (TNF receptor associated factor 1): ExTRI2; PMID 24952347
- MANBA: ExTRI2; PMID 30528300
- KL: ExTRI2; PMID 21932165
- CRY2: ExTRI2; PMID 20035057
- SHH: ExTRI2; PMID 8575300
- MDK: ExTRI2; PMID 15754000
- ELOVL6: ExTRI2; PMID 34099540, 23977068
- PTGIS: ExTRI2; PMID 18458045
- CTSE: ExTRI2; PMID 17888866
- FBP1: ExTRI2; PMID 33527324
- SLC2A5: ExTRI2; PMID 17577579, 10191252
- IL1A: ExTRI2; PMID 20944655
- CYP2A6: ExTRI2; PMID 16857725
- RUNX1: ExTRI2; PMID 28436029
- APOBR: ExTRI2; PMID 22190030
- MUC4: ExTRI2; PMID 16007204
- BMP2: ExTRI2; PMID 28436029
- AGAP2: ExTRI2; PMID 30674964
- CDC25A: ExTRI2; PMID 25087568
- LGR5: ExTRI2; PMID 33472949
- PABPN1: ExTRI2; PMID 22697391
- RBP1: TFactS; PMID 9234931
- CCNC: ExTRI2; PMID 15863722
- PHB1: ExTRI2; PMID 17207617, 16849588
- HOXA1: ExTRI2, TFactS; PMID 20231276, 34723340
- PCAT4 (prostate cancer associated transcript 4): ExTRI2; PMID 17468839
- THRA: ExTRI2; PMID 8524299
- CDK2: ExTRI2; PMID 25087568, 20035057
- TFEB (transcription factor EB): ExTRI2; PMID 25750174
- POU1F1: ExTRI2; PMID 16322098
- EPHX1: ExTRI2; PMID 23714182, 25992604
- HNF1A: ExTRI2, HTRI, TRRUST, NTNU Curated, DoRothEA_A; PMID 11027556, 14729401
- PNPLA3: ExTRI2; PMID 23977068
- REN: ExTRI2; PMID 17785633
- CCNA2: ExTRI2; PMID 20035057
- WNT4: ExTRI2; PMID 28436029
- LOXL1: ExTRI2; PMID 28534485
- PDK1: ExTRI2; PMID 29131833
- DAG1: ExTRI2; PMID 35330913
- MSX2 (msh homeobox 2): ExTRI2; PMID 17875939
- ZAP70 (zeta chain of T cell receptor associated protein kinase 70): ExTRI2; PMID 11533040
- TGFA: ExTRI2; PMID 20035057
- MUC17 (mucin 17, cell surface associated): ExTRI2; PMID 16737958
- GPHB5: ExTRI2; PMID 11564716
- EDA: ExTRI2; PMID 29106399
- MIR103A2: ExTRI2; PMID 37735649
- LIPE (lipase E, hormone sensitive type): ExTRI2, GEREDB; PMID 17134676
- DMRT3 (doublesex and mab-3 related transcription factor 3): ExTRI2; PMID 29305858
- DDIT3: ExTRI2; PMID 28895119
- OXT: TFactS
- IRX4: ExTRI2; PMID 10625552
- DAB2: ExTRI2; PMID 15754000
- ALPI: ExTRI2; PMID 15143152
- KCNH1: ExTRI2; PMID 25495694
- RNF8: ExTRI2; PMID 34380035
- HMGCS2: ExTRI2, NTNU Curated; PMID 9464279, 11370670
- ARG1: ExTRI2; PMID 37150500
- NEDD9: ExTRI2; PMID 15376324
- TAGAP: ExTRI2; PMID 36002290
- SPOP: ExTRI2; PMID 28032859
- IGFBP2: ExTRI2; PMID 31547433
- ETS1 (ETS proto-oncogene 1, transcription factor): TFactS; PMID 11327309
- PGLYRP3: ExTRI2; PMID 21176858
